DNA damage
Organism: Homo sapiens
Source: CancerSEA, state

Members (110):
- ABRAXAS1, ARID3A, ATM, ATR, AURKA, BABAM1, BABAM2, BAX, BCL2L2, BLM, BRCA1, BRCA2, BRCC3, BTG2, CARM1, CASP2, CCNA2, CCNB1, CCND1, CDC25C, CDK1, CDK2, CDK5RAP3, CDKN1A, CDKN1B, CHEK1, CHEK2, CNOT1, CNOT10, CNOT11, CNOT2, CNOT3, CNOT4, CNOT6, CNOT6L, CNOT7, CNOT8, CNOT9, CPAP, CRADD, DNAJA1, DTL, E2F1, E2F4, E2F7, FANCI, FOXM1, FOXN3, FOXO4, GADD45A
- GML, GTSE1, HIC1, HIPK2, HMGA2, ING4, KAT5, MAD2L2, MDM2, MDM4, MRE11, MUC1, NBN, NEK11, NPM1, PCBP4, PCNA, PIDD1, PLAGL1, PLK2, PLK3, PMAIP1, PML, PPP2R5C, PRKDC, PRMT1, PSMD14, PSME4, RAD9A, RBBP6, RBL2, RBM38, RGCC, RNF168, RPA2, RPS27A, RPS3, RPS6KA6, SFN, SOX4, SP100, SPIDR, SYF2, TAOK3, TFAP4, TFDP1, TFDP2, TNKS1BP1, TP53, TP63
- TP73, TRIAP1, UBA52, UBB, UBC, UBE2N, UIMC1, USP1, XPC, ZNF385A